XPO1: innate immunity interactions
Curated in InnateDB. Organism: Homo sapiens.

- RNF2 (RING1B) physically associates with XPO1 (physical association). coimmunoprecipitation, epithelial cell, prostate gland, PMID 24457600